Ortholog: 26S proteasome regulatory subunit T4
KEGG ortholog K03064
Symbol: PSMC6, RPT4

## Pathways
Proteasome (map03050)
Alzheimer disease (map05010)
Parkinson disease (map05012)
Amyotrophic lateral sclerosis (map05014)
Huntington disease (map05016)
Spinocerebellar ataxia (map05017)
Prion disease (map05020)
Pathways of neurodegeneration - multiple diseases (map05022)
Epstein-Barr virus infection (map05169)

## Functional classification
KEGG Orthology (KO) > Brite Hierarchies > Protein families: genetic information processing > Proteasome
Proteasome > Eukaryotic proteasome > Regulatory particles > PA700 (19S proteasome) > ATPase subunits

## Genes in model organisms
Homo sapiens (human): PSMC6
Mus musculus (house mouse): Psmc6
Drosophila melanogaster (fruit fly): Rpt4, Rpt4R
Caenorhabditis elegans (nematode): rpt-4
Saccharomyces cerevisiae (budding yeast): RPT4
Arabidopsis thaliana (thale cress): AT1G45000, RPT4A
Rattus norvegicus (rat): Psmc6
Danio rerio (zebrafish): psmc6
Schizosaccharomyces pombe (fission yeast): rpt4
Oryza sativa japonica (Japanese rice): 4328642, 4341487

## Cross-references
COG: COG1222

## References
Fujiwara T et al. cDNA cloning of p42, a shared subunit of two proteasome regulatory proteins, reveals a novel member of the AAA protein family. FEBS Lett 387:184-8 (1996) PMID:8674546
